EC 3.2.1.1: alpha-amylase (BRENDA) (part 21 of 48)

KM (continued):
- 0.057 mM for soluble starch (pH 5.5, 50°C); Saitozyma flava [Wanderley 2004]
- 0.06 mM for p-nitrophenylhexa[alpha-D-glucopyranosyl(1-4)]-alpha-D-glucopyranoside (37°C, pH 8.0, F256W mutant); Homo sapiens [Ramasubbu 2004]
- 0.065 mM for 4-nitrophenyl alpha-D-maltoheptaoside-4,6-O-ethylidene (25°C, pH 7.2); Sus scrofa [D'Amico 2003]
- 0.065 mM for 4-nitrophenyl alpha-D-maltoheptaoside-4,6-O-ethylidene (pH not specified in the publication, 25°C); Sus scrofa [Cipolla 2012]
- 0.07 mM for soluble starch (in 50 mM sodium phosphate buffer (pH 6.5) at 75°C); Thermotoga neapolitana [Park 2010]
- 0.071 mM for maltodextrin (30°C, pH 5.5); Hordeum vulgare [Oudjeriouat 2003]
- 0.079 mM for maltodextrin (30°C, pH 5.5); Hordeum vulgare [Oudjeriouat 2003]
- 0.12 mM for amylose DP17 (pH 5.5, 37°C, mutant T212Y); Hordeum vulgare [Bak-Jensen 2004]
- 0.12 mM for maltopentaose; Bacillus subtilis [Hayashida 1988]
- 0.13 mM for 4-nitrophenyl alpha-D-maltoheptaoside-4,6-O-ethylidene (pH not specified in the publication, 25°C); Drosophila melanogaster [Cipolla 2012]
- 0.13 mM for soluble starch (pH 6.5, 40°C, recombinant enzyme); Paenibacillus sp. SSG-1 [Xu 2018]
- 0.137 mM for 4,6-ethylidene-[G7]-p-nitrophenyl-[G1]-alpha-D-maltoheptaoside (double mutant, L134R/S320A, kcat/Km: L134R/S320A, 1910000 1/s/M, 37°C, pH 4.5); Bacillus licheniformis [Liu 2008b]
- 0.147 mM for 4,6-ethylidene-[G7]-p-nitrophenyl-[G1]-alpha-D-maltoheptaoside (wild-type, kcat/Km: 1420000 1/s/M, 37°C, pH 6.5); Bacillus licheniformis [Liu 2008b]
- 0.16 mM for starch (pH 5.6, 40°C); Hyphopichia burtonii [Kato 2007]
- 0.171 mM for 4,6-ethylidene-[G7]-p-nitrophenyl-[G1]-alpha-D-maltoheptaoside (mutant L134R, kcat/Km: 1350000 1/s/M, 37°C, pH 4.5); Bacillus licheniformis [Liu 2008b]
- 0.185 mM for 4,6-ethylidene-[G7]-p-nitrophenyl-[G1]-alpha-D-maltoheptaoside (double mutant, L134R/S320A, kcat/Km: L134R/S320A, 680000 1/s/M, 37°C, pH 5.5); Bacillus licheniformis [Liu 2008b]
- 0.186 mM for 4,6-ethylidene-[G7]-p-nitrophenyl-[G1]-alpha-D-maltoheptaoside (mutant S329A, kcat/Km: 1210000 1/s/M, 37°C, pH 4.5); Bacillus licheniformis [Liu 2008b]
- 0.19 mM for 4,6-ethylidene-[G7]-p-nitrophenyl-[G1]-alpha-D-maltoheptaoside (double mutant, L134R/S320A, kcat/Km: L134R/S320A, 1100000 1/s/M, 37°C, pH 6.5); Bacillus licheniformis [Liu 2008b]
- 0.19 mM for starch (mutant Y374A); Thermoactinomyces vulgaris [Mizuno 2004]
- 0.193 mM for 4,6-ethylidene-[G7]-p-nitrophenyl-[G1]-alpha-D-maltoheptaoside (mutant L134R, kcat/Km: 1070000 1/s/M, 37°C, pH 5.5); Bacillus licheniformis [Liu 2008b]
- 0.198 mM for maltotriose; Bacillus subtilis [Hayashida 1988]
- 0.2 mM for 4,6-ethylidene-[G7]-p-nitrophenyl-[G1]-alpha-D-maltoheptaoside (mutant S329A, kcat/Km: 1230000 1/s/M, 37°C, pH 5.5); Bacillus licheniformis [Liu 2008b]
- 0.201 mM for 4,6-ethylidene-[G7]-p-nitrophenyl-[G1]-alpha-D-maltoheptaoside (mutant L134R, kcat/Km: 920000 1/s/M, 37°C, pH 6.5); Bacillus licheniformis [Liu 2008b]
- 0.201 mM for 4,6-ethylidene-[G7]-p-nitrophenyl-[G1]-alpha-D-maltoheptaoside (wild-type, kcat/Km: 870000 1/s/M, 37°C, pH 5.5); Bacillus licheniformis [Liu 2008b]
- 0.205 mM for 4,6-ethylidene-[G7]-p-nitrophenyl-[G1]-alpha-D-maltoheptaoside (mutant S329A, kcat/Km: 880000 1/s/M, 37°C, pH 6.5); Bacillus licheniformis [Liu 2008b]
- 0.21 mM for maltoheptaose (30°C, pH 5.5); Hordeum vulgare [Oudjeriouat 2003]
- 0.22 mM for maltoheptaose (30°C, pH 5.5); Hordeum vulgare [Oudjeriouat 2003]
- 0.223 mM for 4-nitrophenyl alpha-D-maltoheptaoside-4,6-O-ethylidene (pH not specified in the publication, 25°C); Pseudoalteromonas haloplanktis [Cipolla 2012]
- 0.23 mM for 4-nitrophenyl alpha-D-maltoheptaoside-4,6-O-ethylidene (25°C, pH 7.2); Pseudoalteromonas haloplanktis [D'Amico 2003]
- 0.23 mM for amylose DP440 (pH 5.5, 37°C, recombinant AMY1-SBD fusion enzyme); Hordeum vulgare [Juge 2006]
- 0.23 mM for starch (wild-type enzyme); Thermoactinomyces vulgaris [Mizuno 2004]
- 0.26 mM for 4-nitrophenyl alpha-D-maltoheptaoside-4,6-O-ethylidene (pH not specified in the publication, 25°C); Thermobifida fusca [Cipolla 2012]
- 0.26 mM for amylose (calculated as low molecular weight products); Bacillus sp. (in: Bacteria) [Hamilton 1999]
- 0.27 mM for p-nitrophenylhexa[alpha-D-glucopyranosyl(1-4)]-alpha-D-glucopyranoside (37°C, pH 8.0, wild-type); Homo sapiens [Ramasubbu 2004]
- 0.281 mM for 4,6-ethylidene-[G7]-p-nitrophenyl-[G1]-alpha-D-maltoheptaoside (wild-type, kcat/Km: 140000 1/s/M, 37°C, pH 4.5); Bacillus licheniformis [Liu 2008b]
- 0.29 mM for amylose DP17 (pH 5.5, 37°C, mutant T212W); Hordeum vulgare [Bak-Jensen 2004]
- 0.3 mM for insoluble blue starch (pH 5.5, 37°C, mutant T212W); Hordeum vulgare [Bak-Jensen 2004]
- 0.3 mM for insoluble blue starch (pH 5.5, 37°C, mutant Y105A/T212W); Hordeum vulgare [Bak-Jensen 2004]
- 0.37 mM for amylose DP17 (pH 5.5, 37°C, recombinant AMY1-SBD fusion enzyme); Hordeum vulgare [Juge 2006]
- 0.38 mM for amylose (DP 17, malt enzyme, calculated as low molecular weight products); Hordeum vulgare [Juge 1998]
- 0.4 mM for insoluble blue starch (below, pH 5.5, 37°C, mutant Y105A); Hordeum vulgare [Bak-Jensen 2004]
- 0.4 mM for insoluble blue starch (pH 5.5, 37°C, mutant Y105F); Hordeum vulgare [Bak-Jensen 2004]
- 0.4 mM for insoluble blue starch (pH 5.5, 37°C, wild-type enzyme); Hordeum vulgare [Bak-Jensen 2004]
- 0.43 mM for maltohexaose; Struthio camelus [Oosthuizen 1994]
- 0.45 mM for 2-chloro-4-nitrophenyl alpha-maltotrioside (in presence of 0.1 mM NO3-); Homo sapiens [Maurus 2008]
- 0.45 mM for 4,6-ethylidene-[G7]-p-nitrophenyl[G1]-alpha-D-maltoheptaoside (37°C, pH 6.0); Hordeum vulgare [Wong 2002]
- 0.45 mM for amylose (DP 17, recombinant enzyme, calculated as low molecular weight products); Hordeum vulgare [Juge 1998]
- 0.48 mM for amylose DP17 (pH 5.5, 37°C, mutants Y105W and T212P); Hordeum vulgare [Bak-Jensen 2004]
- 0.48 mM for maltotetraose (pH 5.6, 40°C); Hyphopichia burtonii [Kato 2007]
- 0.5 mM for insoluble blue starch (pH 5.5, 37°C, mutant Y105W); Hordeum vulgare [Bak-Jensen 2004]
- 0.51 mM for alpha-maltotriosyl fluoride (30°C, pH 7.0); Homo sapiens [Rydberg 2002]
- 0.51 mM for maltoheptaose; Struthio camelus [Oosthuizen 1994]
- 0.52 mM for starch (pH 4.5, 90°C, recombinant enzyme); Pyrococcus furiosus [Yang 2004]
- 0.55 mM for maltopentaose (pH 5.6, 40°C); Hyphopichia burtonii [Kato 2007]
- 0.57 mM for 2-chloro-4-nitrophenyl alpha-maltotrioside (in presence of 1 mM N3-); Homo sapiens [Maurus 2008]
- 0.57 mM for amylose DP17 (pH 5.5, 37°C, wild-type enzyme); Hordeum vulgare [Bak-Jensen 2004]
- 0.57 mM for pullulan (mutant Y374A); Thermoactinomyces vulgaris [Mizuno 2004]
- 0.58 mM for 2-chloro-4-nitrophenyl alpha-maltotrioside (in presence of 0.2 mM ClO3-); Homo sapiens [Maurus 2008]
- 0.58 mM for 2-chloro-4-nitrophenyl alpha-maltotrioside (in presence of 1 mM NO3-); Homo sapiens [Maurus 2008]
- 0.58 mM for amylose DP17 (pH 5.5, 37°C, mutant Y105F); Hordeum vulgare [Bak-Jensen 2004]
- 0.6 mM for 2-chloro-4-nitrophenyl beta-D-maltoheptaoside (pH 5.5, 37°C, mutant T212W); Hordeum vulgare [Bak-Jensen 2004]
- 0.6 mM for insoluble blue starch (pH 5.5, 37°C, mutant T212Y); Hordeum vulgare [Bak-Jensen 2004]
- 0.65-1.33 mM for maltotetraose (value depends on assay method); Struthio camelus [Oosthuizen 1994]
- 0.669 mM for 2-chloro-4-nitrophenyl beta-D-maltoheptaoside (mutant enzyme Y380A); Hordeum vulgare [Bozonnet 2007]
- 0.67 mM for 2-chloro-4-nitrophenyl beta-D-maltoheptaoside (Y380A mutant, pH 5.5, 30°C, kcat/Km: 28 1/s/mg/ml); Hordeum vulgare [Nielsen 2008]
- 0.69 mM for 2-chloro-4-nitrophenyl alpha-maltotrioside (in presence of 1 mM N3-); Homo sapiens [Maurus 2008]
- 0.7 mM for 2-chloro-4-nitrophenyl beta-D-maltoheptaoside (wild-type enzyme, pH 5.5, 30°C, kcat/Km: 38 1/s/mg/ml); Hordeum vulgare [Nielsen 2008]
- 0.71 mM for maltohexaose (pH 5.6, 40°C); Hyphopichia burtonii [Kato 2007]
- 0.724 mM for 2-chloro-4-nitrophenyl beta-D-maltoheptaoside (mutant enzyme Y380F); Hordeum vulgare [Bozonnet 2007]
- 0.735 mM for 2-chloro-4-nitrophenyl beta-D-maltoheptaoside (mutant enzyme S378T); Hordeum vulgare [Bozonnet 2007]
- 0.758 mM for 2-chloro-4-nitrophenyl beta-D-maltoheptaoside (alpha-amylase 1); Hordeum vulgare [Bozonnet 2007]
- 0.76 mM for 2-chloro-4-nitrophenyl alpha-maltotrioside (in presence of 0.01 mM Cl-); Homo sapiens [Maurus 2008]
- 0.77 mM for amylose (short chain); Moesziomyces antarcticus [De Mot 1987]
- 0.861 mM for 2-chloro-4-nitrophenyl beta-D-maltoheptaoside (mutant enzyme S378P); Hordeum vulgare [Bozonnet 2007]
- 0.87 mM for 2-chloro-4-nitrophenyl beta-D-maltoheptaoside (Y380M mutant, pH 5.5, 30°C, kcat/Km: 39 1/s/mg/ml); Hordeum vulgare [Nielsen 2008]
- 0.871 mM for 2-chloro-4-nitrophenyl beta-D-maltoheptaoside (mutant enzyme Y380M); Hordeum vulgare [Bozonnet 2007]
- 0.89 mM for maltooctaose; Bacillus sp. (in: Bacteria) [Igarashi 1998]
- 0.91 mM for 2-chloro-4-nitrophenyl beta-D-maltoheptaoside (H395A mutant, kcat below 10 1/s, pH 5.5, 30°C); Hordeum vulgare [Nielsen 2008]
- 0.95 mM for maltopentaose; Struthio camelus [Oosthuizen 1994]
- 1 mM for insoluble blue starch (pH 5.5, 37°C, mutant Y105A/T212Y); Hordeum vulgare [Bak-Jensen 2004]
- 1.16 mM for 2-chloro-4-nitrophenyl beta-D-maltoheptaoside (malt enzyme); Hordeum vulgare [Juge 1998]
- 1.2 mM for 2-chloro-4-nitrophenyl alpha-maltotrioside (in presence of 0.01 mM Br-); Homo sapiens [Maurus 2008]
- 1.2 mM for soluble starch (pH 9.0, 52-55°C); Bacillus subtilis [Das 2004]
- 1.26 mM for maltotriose (in 50 mM sodium phosphate buffer (pH 6.5) at 75°C); Thermotoga neapolitana [Park 2010]
- 1.3 mM for 2-chloro-4-nitrophenyl alpha-maltotrioside (in presence of 0.01 mM I-); Homo sapiens [Maurus 2008]
- 1.3 mM for 2-chloro-4-nitrophenyl beta-D-maltoheptaoside (pH 5.5, 37°C, mutant Y105W); Hordeum vulgare [Bak-Jensen 2004]
- 1.4 mM for 2-chloro-4-nitrophenyl beta-D-maltoheptaoside (Y380A/H395A mutant, pH 5.5, 30°C, kcat/Km: 25 1/s/mg/ml); Hordeum vulgare [Nielsen 2008]
- 1.4 mM for 2-chloro-4-nitrophenyl beta-D-maltoheptaoside (pH 5.5, 37°C, mutant T212P); Hordeum vulgare [Bak-Jensen 2004]
- 1.4 mM for pullulan (wild-type enzyme); Thermoactinomyces vulgaris [Mizuno 2004]
- 1.42 mM for maltoheptaose (pH 6.5, 40°C, recombinant enzyme); Paenibacillus sp. SSG-1 [Xu 2018]
- 1.5 mM for insoluble blue starch (pH 5.5, 37°C, mutant T212P); Hordeum vulgare [Bak-Jensen 2004]
- 1.69 mM for maltopentaose (in 50 mM sodium phosphate buffer (pH 6.5) at 75°C); Thermotoga neapolitana [Park 2010]
- 1.7 mM for 2-chloro-4-nitrophenyl beta-D-maltoheptaoside (pH 5.5, 37°C, wild-type enzyme); Hordeum vulgare [Bak-Jensen 2004]
- 1.7 mM for soluble starch (pH 6.5, 60°C); Vibrio sp. [Najafi 2005a]
- 1.9 mM for maltohexaose; Fusidium sp. [Ohno 1992]
- 1.9 mM for maltotriose; Bacillus sp. (in: Bacteria) [Hamilton 1999]
- 1.92 mM for maltopentaose (pH 6.5, 40°C, recombinant enzyme); Paenibacillus sp. SSG-1 [Xu 2018]
- 1.92 mM for soluble starch (pH 5.9, 37°C); Bacillus amyloliquefaciens [Demirkan 2005]
- 10 mM for 2-chloro-4-nitrophenyl beta-D-maltoheptaoside (Y105A mutant, Km above 10 mM, kcat below 10 1/s, pH 5.5, 30°C); Hordeum vulgare [Nielsen 2008]
- 10 mM for 2-chloro-4-nitrophenyl beta-D-maltoheptaoside (Y105A/Y380A mutant, Km above 10 mM, pH 5.5, 30°C, kcat/Km: 1300 1/s/mg/ml); Hordeum vulgare [Nielsen 2008]
- 10 mM for 2-chloro-4-nitrophenyl beta-D-maltoheptaoside (Y105A/Y380M mutant, Km above 10 mM, kcat below 10 1/s, pH 5.5, 30°C); Hordeum vulgare [Nielsen 2008]
- 10 mM for 2-chloro-4-nitrophenyl beta-D-maltoheptaoside (above, pH 5.5, 37°C, mutant Y105A); Hordeum vulgare [Bak-Jensen 2004]
- 11.1 mM for acarbose (pH 4.5, 90°C, recombinant enzyme); Pyrococcus furiosus [Yang 2004]
- 12.3 mM for beta-cyclodextrin (pH 5.6, 40°C); Hyphopichia burtonii [Kato 2007]
- 12.5 mM for 2-chloro-4-nitrophenyl-alpha-D-maltotrioside (22°C, pH 6.1); Gracilibacillus dipsosauri [Deutch 2002]
- 13.6 mM for beta-cyclodextrin; Moesziomyces antarcticus [De Mot 1987]
- 14.9 mM for alpha-cyclodextrin (pH 5.6, 40°C); Hyphopichia burtonii [Kato 2007]
- 15 mM for amylose (short chain amylose, as anhydro-glucose units); Thermoactinomyces vulgaris [Sakano 1983]
- 157 mM for starch (mutant enzyme D231N); Bacillus amyloliquefaciens [Liu 2010b]
- 16.7 mM for Dextrin (micromol of D-glucosidic bond per liter); Ruminobacter amylophilus [McWethy 1977]
- 161.7 mM for starch (mutant enzyme D438G); Bacillus amyloliquefaciens [Liu 2010b]
- 167.6 mM for starch (wild type enzyme); Bacillus amyloliquefaciens [Liu 2010b]
- 18.2 mM for amylopectin (micromol of D-glucosidic bond per liter); Ruminobacter amylophilus [McWethy 1977]
- 18.2 mM for amylose (micromol of D-glucosidic bond per liter); Ruminobacter amylophilus [McWethy 1977]
- 18.7 mM for starch (micromol of D-glucosidic bond per L); Ruminobacter amylophilus [McWethy 1977]
- 2 mM for 2-chloro-4-nitrophenyl beta-D-maltoheptaoside (pH 5.5, 37°C, mutant T212Y); Hordeum vulgare [Bak-Jensen 2004]
- 2 mM for amylose DP17 (pH 5.5, 37°C, mutant Y105A/T212W); Hordeum vulgare [Bak-Jensen 2004]
- 2 mM for maltotriose; Pseudomonas sp. [Kato 1975]
- 2 mM for starch (pH 6.8, 37°C); Malus pumila [Kanwal 2004]
- 2.1 mM for maltotetraose; Pseudomonas sp. [Kato 1975]
- 2.16 mM for beta-cyclodextrin (pH 4.5, 90°C, recombinant enzyme); Pyrococcus furiosus [Yang 2004]
- 2.18 mM for maltoheptaose; Bacillus sp. (in: Bacteria) [Igarashi 1998]
- 2.27 mM for amylose DP17 (pH 5.5, 37°C, mutant Y105A/T212Y); Hordeum vulgare [Bak-Jensen 2004]
- 2.28 mM for maltohexaitol (at pH 7.3, at 30°C); Mesocentrotus nudus [Nakatani 1996]
- 2.28 mM for maltotriose (pH 6.5, 40°C, recombinant enzyme); Paenibacillus sp. SSG-1 [Xu 2018]
- 2.3 mM for 2-chloro-4-nitrophenyl alpha-D-maltoheptaoside (pH 6.8, 30°C, recombinant AMY1-SBD fusion enzyme); Hordeum vulgare [Juge 2006]
- 2.35 mM for gamma-cyclodextrin (pH 5.6, 40°C); Hyphopichia burtonii [Kato 2007]
- 2.36 mM for amylose DP17 (below, pH 5.5, 37°C, mutant Y105A); Hordeum vulgare [Bak-Jensen 2004]
- 2.46 mM for 4-nitrophenyl alpha-D-maltohexaoside (in 50 mM sodium phosphate buffer (pH 6.5) at 75°C); Thermotoga neapolitana [Park 2010]
- 2.49 mM for 2-chloro-4-nitrophenyl beta-D-maltoheptaoside (recombinant enzyme); Hordeum vulgare [Juge 1998]
- 2.61 mM for alpha-cyclodextrin (pH 4.5, 90°C, recombinant enzyme); Pyrococcus furiosus [Yang 2004]
- 2.7 mM for maltoheptaose; Moesziomyces antarcticus [De Mot 1987]
- 2.7 mM for maltopentaose; Fusidium sp. [Ohno 1992]
- 2.86 mM for maltose (pH 6.5, 40°C, recombinant enzyme); Paenibacillus sp. SSG-1 [Xu 2018]
- 20 mM for pullulan (calculated as low molecular weight products); Thermoactinomyces vulgaris [Sakano 1983]
- 25.1 mM for starch (mutant enzyme D233N); Bacillus amyloliquefaciens [Liu 2010b]
- 26.16 mM for maltose; Struthio camelus [Oosthuizen 1994]
- 28.6 mM for maltotriose (pH 5.6, 40°C); Hyphopichia burtonii [Kato 2007]
- 3.05 mM for soluble starch (pH 5.5, 80°C); Geobacillus thermodenitrificans [Ezeji 2006]
- 3.1 mM for 2-chloro-4-nitrophenyl beta-D-maltoheptaoside (pH 5.5, 37°C, mutant Y105A/T212W); Hordeum vulgare [Bak-Jensen 2004]
- 3.1 mM for maltopentaose; Moesziomyces antarcticus [De Mot 1987]
- 3.25 mM for amylose (pH 6.5, 40°C, recombinant enzyme); Paenibacillus sp. SSG-1 [Xu 2018]
- 3.3 mM for starch (soluble starch, Merck, calculated as low molecular weight products); Moesziomyces antarcticus [De Mot 1987]
- 3.37 mM for maltoheptaose (in 50 mM sodium phosphate buffer (pH 6.5) at 75°C); Thermotoga neapolitana [Park 2010]
- 3.5 mM for amylopectin (calculated as low molecular weight products); Moesziomyces antarcticus [De Mot 1987]
- 3.57 mM for maltotriose; Struthio camelus [Oosthuizen 1994]
- 3.6 mM for 2-chloro-4-nitrophenyl-alpha-D-maltotrioside (commercial substrate, pH 7.0); Homo sapiens [Tarling 2008]
- 3.6 mM for cyclomaltohexaose; Pseudomonas sp. [Kato 1975]
- 36.4 mM for glycogen (from rat liver, calculated as low molecular weight products); Moesziomyces antarcticus [De Mot 1987]
- 4.13 mM for pullulan (pH 5.6, 40°C); Hyphopichia burtonii [Kato 2007]
- 4.3 mM for starch (soluble starch, Zulkowsky type starch, calculated as low molecular weight products); Moesziomyces antarcticus [De Mot 1987]
- 4.4 mM for gamma-cyclodextrin; Moesziomyces antarcticus [De Mot 1987]
- 4.48 mM for 4-nitrophenyl-alpha-D-maltoside (isozyme PPA-I, at pH 6.9 and 30°C); Sus scrofa [Narita 2009]
- 4.5 mM for alpha-maltosyl fluoride (30°C, pH 7.0); Homo sapiens [Rydberg 2002]
- 4.63 mM for 4-nitrophenyl-alpha-D-maltoside (isozyme PPA-II, at pH 6.9 and 30°C); Sus scrofa [Narita 2009]
- 4.9 mM for 2-chloro-4-nitrophenyl beta-D-maltoheptaoside (pH 5.5, 37°C, mutant Y105F); Hordeum vulgare [Bak-Jensen 2004]
- 5.12 mM for gamma-cyclodextrin (pH 4.5, 90°C, recombinant enzyme); Pyrococcus furiosus [Yang 2004]
- 51.1 mM for glycogen (from oyster, calculated as low molecular weight products); Moesziomyces antarcticus [De Mot 1987]
- 52 mM for alpha-cyclodextrin; Moesziomyces antarcticus [De Mot 1987]
- 6 mM for 2-chloro-4-nitrophenyl beta-D-maltoheptaoside (pH 5.5, 37°C, mutant Y105A/T212Y); Hordeum vulgare [Bak-Jensen 2004]
- 6.37 mM for maltohexaose; Bacillus sp. (in: Bacteria) [Igarashi 1998]
- 6.4 mM for maltose (pH 5.6, 40°C); Hyphopichia burtonii [Kato 2007]
- 6.5 mM for maltotriose; Moesziomyces antarcticus [De Mot 1987]
- 6.5 mM for starch (pH 7.0, 40°C, alpha-amylase I); Heterorhabditis bacteriophora [Mohamed 2004]
- 62.9 mM for maltotriose (pH 4.5, 90°C, recombinant enzyme); Pyrococcus furiosus [Yang 2004]
- 8.3 mM for maltotetraose; Fusidium sp. [Ohno 1992]
- 9.6 mM for glycogen (pH 7.0, 40 °C, alpha-amylase I); Heterorhabditis bacteriophora [Mohamed 2004]
- for amylopectin (0.0012 mg/ml, intestine alpha-amylase); Ascaris suum [Zoltowska 2001]
- for amylopectin (0.002 mg/ml, muscle alpha-amylase); Ascaris suum [Zoltowska 2001]
- for amylopectin (Km value is 1.9 ml/ml at 5°C, pH 8.3 and 2.5 mg/ml at 15°C, pH 8.3); uncultured organism [Vester 2015]
- for amylopectin (Km-value: 10.3 mg/ml, pH 7.0, 50°C); Corallococcus sp. EGB [Zhou 2018]
- for amylopectin (Km-value: 8.95 mg/ml, 45°C, pH 5.0); Ruminococcus bromii [Jung 2019]
- for amylose (0.002 mg/ml, intestine alpha-amylase); Ascaris suum [Zoltowska 2001]
- for amylose (0.004 mg/ml, muscle alpha-amylase); Ascaris suum [Zoltowska 2001]
- for amylose (0.1 mg/ml, 37°C, pH 5.3); Vigna angularis [Mar 2003]
- for amylose (0.11 mg/ml, 37°C, pH 5.3); Vigna angularis [Mar 2003]
- for amylose (0.13 mg/ml, wild-type enzyme, pH 5.5, 30°C, kcat/Km: 1300 1/s/mg/ml); Hordeum vulgare [Nielsen 2008]
- for amylose (0.19 mg/ml, H395A mutant, pH 5.5, 30°C, kcat/Km: 394 1/s/mg/ml); Hordeum vulgare [Nielsen 2008]
- for amylose (0.30 mg/ml, Y380A/H395A mutant, pH 5.5, 30°C, kcat/Km: 543 1/s/mg/ml); Hordeum vulgare [Nielsen 2008]
- for amylose (0.35 mg/ml, Y380M mutant, pH 5.5, 30°C, kcat/Km: 425 1/s/mg/ml); Hordeum vulgare [Nielsen 2008]
- for amylose (0.36 mg/ml, Y380A mutant, pH 5.5, 30°C, kcat/Km: 264 1/s/mg/ml); Hordeum vulgare [Nielsen 2008]
- for amylose (1.0 mg/ml, Y105A/Y380M mutant, pH 5.5, 30°C, kcat/Km: 56 1/s/mg/ml); Hordeum vulgare [Nielsen 2008]
- for amylose (1.2 mg/ml, Y105A/Y380A mutant, pH 5.5, 30°C, kcat/Km: 51 1/s/mg/ml); Hordeum vulgare [Nielsen 2008]
- for amylose (1.4 mg/ml, Y105A mutant, pH 5.5, 30°C, kcat/Km: 132 1/s/mg/ml); Hordeum vulgare [Nielsen 2008]
- for amylose (Km-value: 6.17 mg/ml, 45°C, pH 5.0); Ruminococcus bromii [Jung 2019]
- for amylose (Km: 2.34 mg and Vmax: 3.047 mg/min); Bacillus amyloliquefaciens [Gangadharan 2009]
- for Ascaris suum glycogen (0.0002 mg/ml, muscle alpha-amylase); Ascaris suum [Zoltowska 2001]
- for Ascaris suum glycogen (0.0018 mg/ml, intestine alpha-amylase); Ascaris suum [Zoltowska 2001]
- for p-nitrophenylhexa[alpha-D-glucopyranosyl(1-4)]-alpha-D-glucopyranoside (0.0001 mg/ml, intestine alpha-amylase); Ascaris suum [Zoltowska 2001]
- for p-nitrophenylhexa[alpha-D-glucopyranosyl(1-4)]-alpha-D-glucopyranoside (0.0003 mg/ml, muscle alpha-amylase); Ascaris suum [Zoltowska 2001]
- for p-nitrophenylhexa[alpha-D-glucopyranosyl(1-4)]-alpha-D-glucopyranoside (0.22 mg/ml, 37°C, pH 5.3); Vigna angularis [Mar 2003]
- for p-nitrophenylhexa[alpha-D-glucopyranosyl(1-4)]-alpha-D-glucopyranoside (0.37 mg/ml, 37°C, pH 5.3); Vigna angularis [Mar 2003]
- for potato starch (free enzyme, Km: 0.4 mg/ml, Vmax: 25 mg starch degraded/ml/min/mg protein, immobilized enzyme, first use, Km: 0.98 mg/ml, Vmax: 23.3 mg starch degraded/ml/min/mg protein, first reuse, Km: 1.75 mg/ml, Vmax: 10.4 mg starch degraded/ml/min/mg protein. The higher Km value and the lower affinity for the substrate caused by diffiusional limitations and steric effects leading to a decrease in the accessibility of substrate to the enzyme active site); Bacillus licheniformis [Tee 2009]
- for pullulan (Km-value: 15.4 mg/ml, 45°C, pH 5.0); Ruminococcus bromii [Jung 2019]
- for rabbit glycogen (0.00054 mg/ml, muscle alpha-amylase); Ascaris suum [Zoltowska 2001]
- for rabbit glycogen (0.0015 mg/ml, intestine alpha-amylase); Ascaris suum [Zoltowska 2001]
- for soluble starch (3.0 mg/ml, 63°C, pH 5.0); Lactobacillus amylovorus [Rodriguez Sanoja 2000]
- for soluble starch (Km: 1.66 mg/ml, Vmax: 0.0001 mmol/min/ml); Sclerotinia sclerotiorum [Ben Abdelmalek-Khedher 2008]
- for soluble starch (Km: 3.8 mg/ml, pH 8.5, 70°C); Halorubrum xinjiangense [Moshfegh 2013]
- for soluble starch (Km: 45 mg/ml, Vmax 9 mg/ml/min); Thermococcus sp. [Wang 2008]
- for soluble starch (apparent Km value of 7.1 mg/ml, pH 6, 35°C); Aspergillus flavus [Adejuvon 2018]
- for starch (0.0005 mg/ml, intestine alpha-amylase); Ascaris suum [Zoltowska 2001]
- for starch (0.003 mg/ml, muscle alpha-amylase); Ascaris suum [Zoltowska 2001]
- for starch (0.056 mg/ml, 50°C, pH 5.5); Saitozyma flava [Wanderley 2004]
- for starch (0.5 mg/ml, 50°C, pH 5.0); Thermomyces lanuginosus [Petrova 2000]
- for starch (0.53%, ragi starch, 45°C, pH 5.0); Eleusine coracana [Nirmala 2003]
- for starch (0.59%, ragi starch, 45°C, pH 5.0); Eleusine coracana [Nirmala 2003]
- for starch (0.60 mg/ml, double mutant, kcat/Km: 1560 ml/mg/s, L134R/S320A, 25°C, pH 6.0); Bacillus licheniformis [Liu 2008b]
- for starch (0.61 mg/ml, mutant S329A, kcat/Km: 1870 ml/mg/s, 25°C, pH 6.0); Bacillus licheniformis [Liu 2008b]
- for starch (0.64 mg/ml, mutant L134R, kcat/Km: 1670 ml/mg/s, 25°C, pH 6.0); Bacillus licheniformis [Liu 2008b]
- for starch (0.86 mg/ml, wild-type, kcat/Km: 1920 ml/mg/s, 25°C, pH 6.0); Bacillus licheniformis [Liu 2008b]
- for starch (1.1%, ragi starch, 45°C, pH 5.0); Eleusine coracana [Nirmala 2003]
- for starch (1.28 mg/ml, 30°C, pH 6.0); Tulipa gesneriana [Ranwala 2000]
- for starch (2.9 mg/ml); Bacillus sp. (in: Bacteria) [Chang 2003]
- for starch (3.44 mg/ml, 55°C); Lacticaseibacillus manihotivorans [Aguilar 2000]
- for starch (KM value is 1.31 g/l at 5°C, 1.36 g/l at 25°C, and 1.42 g/l at 35°C respectively, and pH 9.0); Moneuplotes crassus [Yang 2013]
- for starch (KM value is 3 g/l at 5°C, 3.3g/l at 25°C, and 4.4 g/l at 35°C respectively, and pH 9.0); Euplotes focardii [Yang 2013]
- for starch (Km value is 1.79 ml/ml at 5°C, pH 8.3 and ,328 mg/ml at 15°C, pH 8.3); uncultured organism [Vester 2015]
- for starch (Km-value: 16.0 mg/ml, 45°C, pH 5.0); Ruminococcus bromii [Jung 2019]
- for starch (Km-value: 2.9 mg/ml, pH 7.0, 50°C); Corallococcus sp. EGB [Zhou 2018]
- for starch (soluble starch: Km 4.57 mg/ml); Thermococcus onnurineus [Lim 2007]
- for starch (the KM-value for soluble starch (pH 8.5, 70°C) is 3.8 mg/ml); Halorubrum xinjiangense [Moshfegh 2013]

References:
[De Mot 1987] De Mot, R.; Verachtert, H. Purification and characterization of extracellular alpha-amylase and glucoamylase from the yeast Candida antarctica CBS 6678 (1987), Eur. J. Biochem., 164, 643-654.
[Ohno 1992] Ohno, N.; Ijuin, T.; Song, S.; Uchiyama, S.; Shinoyama, H.; Ando, A.; Fujii, T. Purification and Properties of Amylases Extracellularly Produced by an Imperfect Fungus, Fusidium sp. BX-1 in a Glycerol Medium. (1992), Biosci. Biotechnol. Biochem., 56, 465-471.
[Hayashida 1988] Hayashida, S.; Teramoto, Y.; Inoue, T. Production and characterization of raw-potato-starch-digesting alpha-amylase from Bacillus subtilis 65 (1988), Appl. Environ. Microbiol., 54, 1516-1522.
[Sakano 1983] Sakano, Y.; Fukushima, J.; Kobayashi, T. Hydrolysis of alpha-1,4- and alpha-1,6-glucosidic linkages in trisaccharides by the Thermoactinomyces vulgaris alpha-amylase (1983), Agric. Biol. Chem., 47, 2211-2216.
[McWethy 1977] McWethy, S.J.; Hartman, P.A. Purification and some properties of an extracellular alpha-amylase from Bacteroides amylophilus (1977), J. Bacteriol., 129, 1537-1544.
[Kato 1975] Kato, K.; Sugimoto, T.; Amemura, A.; Harada, T. A Pseudomonas intracellular amylase with high activity on maltodextrins and cyclodextrins (1975), Biochim. Biophys. Acta, 391, 96-108.
[Igarashi 1998] Igarashi, K.; Hatada, Y.; Hagihara, H.; Saeki, K.; Takaiwa, M.; Uemura, T.; Ara, K.; Ozaki, K.; Kawai, S.; Kobayashi, T.; Ito, S. Enzymatic properties of a novel liquefying alpha-amylase from an alkaliphilic Bacillus isolate and entire nucleotide and amino acid sequences (1998), Appl. Environ. Microbiol., 64, 3282-3289.
[Nakatani 1996] Nakatani, H.; Kobayashi, I. Enzymatic properties of alpha-amylase from sea urchin, Strongylocentrotus nudas (1996), Comp. Biochem. Physiol. B, 113, 383-386.
[Hamilton 1999] Hamilton, L.M.; Kelly, C.T.; Fogarty, W.M. Purification and properties of the raw strach-degrading alpha-amylase of Bacillus sp. IMD 434 (1999), Biotechnol. Lett., 21, 111-115.
[Juge 1998] Juge, N.; Svensson, B.; Williamson, G. Secretion, purification, and characterisation of barley alpha-amylase produced by heterologous gene expression in Aspergillus niger (1998), Appl. Microbiol. Biotechnol., 49, 385-392.
[Oosthuizen 1994] Oosthuizen, V.; Naude, R.J.; Oelofsen, W.; Muramoto, K.; Kamiya, H. Ostrich, pancreatic alpha-amylase: kinetic properties, amino terminal sequence and subsite structure (1994), Int. J. Biochem., 26, 1313-1321.
[Zoltowska 2001] Zoltowska, K. Purification and characterization of alpha-amylases from the intestine and muscle of Ascaris suum (Nematoda) (2001), Acta Biochim. Pol., 48, 763-774.
[Rodriguez Sanoja 2000] Rodriguez Sanoja, R.; Morlon-Guyot, J.; Jore, J.; Pintado, J.; Juge, N.; Guyot, J.P. Comparative characterization of complete and truncated forms of Lactobacillus amylovorus alpha-amylase and role of the C-terminal direct repeats in raw-starch binding (2000), Appl. Environ. Microbiol., 66, 3350-3356.
[Ramasubbu 2004] Ramasubbu, N.; Sundar, K.; Ragunath, C.; Rafi, M.M. Structural studies of a Phe256Trp mutant of human salivary alpha-amylase: implications for the role of a conserved water molecule in enzyme activity (2004), Arch. Biochem. Biophys., 421, 115-124.
[Rydberg 2002] Rydberg, E.H.; Li, C.; Maurus, R.; Overall, C.M.; Brayer, G.D.; Withers, S.G. Mechanistic analyses of catalysis in human pancreatic alpha-amylase: detailed kinetic and structural studies of mutants of three conserved carboxylic acids (2002), Biochemistry, 41, 4492-4502.
[Mar 2003] Mar, S.S.; Mori, H.; Lee, J.H.; Fukuda, K.; Saburi, W.; Fukuhara, A.; Okuyama, M.; Chiba, S.; Kimura, A. Purification, characterization, and sequence analysis of two alpha-amylase isoforms from azuki bean, Vigna angularis, showing different affinity towards beta-cyclodextrin sepharose (2003), Biosci. Biotechnol. Biochem., 67, 1080-1093.
[Petrova 2000] Petrova, S.D.; Ilieva, S.Z.; Bakalova, N.G.; Atev, A.P.; Bhat, M.K.; Kolev, D.N. Production and characterization of extracellular alpha-amylases from the thermophilic fungus Thermomyces lanuginosus (wild and mutant strains) (2000), Biotechnol. Lett., 22, 1619-1624.
[Aguilar 2000] Aguilar, G.; Morlon-Guyot, J.; Trejo-Aguilar, B.; Guyot, J.P. Purification and characterization of an extracellular alpha-amylase produced by Lactobacillus manihotivorans LMG 18010, an amylolytic lactic acid bacterium (2000), Enzyme Microb. Technol., 27, 406-413.
[Oudjeriouat 2003] Oudjeriouat, N.; Moreau, Y.; Santimone, M.; Svensson, B.; Marchis-Mouren, G.; Desseaux, V. On the mechanism of alpha-amylase (2003), Eur. J. Biochem., 270, 3871-3879.
[Chang 2003] Chang, C.T.; Lo, H.F.; Chi, M.C.; Yao, C.Y.; Hsu, W.H.; Lin, L.L. Identification of essential histidine residues in a recombinant alpha-amylase of thermophilic and alkalophilic Bacillus sp. strain TS-23 (2003), Extremophiles, 7, 505-509.
[Wanderley 2004] Wanderley, K.J.; Torres, F.A.; Moraes, L.M.; Ulhoa, C.J. Biochemical characterization of alpha-amylase from the yeast Cryptococcus flavus (2004), FEMS Microbiol. Lett., 231, 165-169.
[D'Amico 2003] D'Amico, S.; Gerday, C.; Feller, G. Temperature adaptation of proteins: engineering mesophilic-like activity and stability in a cold-adapted alpha-amylase (2003), J. Mol. Biol., 332, 981-988.
[Wong 2002] Wong, D.W.S.; Batt, S.B.; Robertson, G.H. Characterization of active barley alpha-amylase 1 expressed and secreted by Saccharomyces cerevisiae (2002), J. Protein Chem., 20, 619-623.
[Deutch 2002] Deutch, C.E. Characterization of a salt-tolerant extracellular alpha-amylase from Bacillus dipsosauri (2002), Lett. Appl. Microbiol., 35, 78-84.
[Ranwala 2000] Ranwala, A.P.; Miller, W.B. Purification and characterization of an endoamylase from tulip (Tulipa gesneriana) bulbs (2000), Physiol. Plant., 109, 388-395.
[Nirmala 2003] Nirmala, M.; Muralikrishna, G. Three alpha-amylases from malted finger millet (Ragi, Eleusine coracana, Indaf-15) - purification and partial characterization (2003), Phytochemistry, 62, 21-30.
[Yang 2004] Yang, S.J.; Lee, H.S.; Park, C.S.; Kim, Y.R.; Moon, T.W.; Park, K.H. Enzymatic analysis of an amylolytic enzyme from the hyperthermophilic archaeon Pyrococcus furiosus reveals its novel catalytic properties as both an alpha-amylase and a cyclodextrin-hydrolyzing enzyme (2004), Appl. Environ. Microbiol., 70, 5988-5995.
[Juge 2006] Juge, N.; Nohr, J.; Le Gal-Coeffet, M.F.; Kramhoft, B.; Furniss, C.S.; Planchot, V.; Archer, D.B.; Williamson, G.; Svensson, B. The activity of barley alpha-amylase on starch granules is enhanced by fusion of a starch binding domain from Aspergillus niger glucoamylase (2006), Biochim. Biophys. Acta, 1764, 275-284.
[Das 2004] Das, K.; Doley, R.; Mukherjee, A.K. Purification and biochemical characterization of a thermostable, alkaliphilic, extracellular alpha-amylase from Bacillus subtilis DM-03, a strain isolated from the traditional fermented food of India (2004), Biotechnol. Appl. Biochem., 40, 291-298.
[Mohamed 2004] Mohamed, M.A. Purification and characterization of alpha-amylase from the infective juveniles of the nematode Heterorhabditis bacteriophora (2004), Comp. Biochem. Physiol. B, 139, 1-9.
[Najafi 2005a] Najafi, M.F.; Kembhavi, A. One step purification and characterization of an extracellular alpha-amylase from marine Vibrio sp. (2005), Enzyme Microb. Technol., 36, 535-539.
[Mizuno 2004] Mizuno, M.; Tonozuka, T.; Uechi, A.; Ohtaki, A.; Ichikawa, K.; Kamitori, S.; Nishikawa, A.; Sakano, Y. The crystal structure of Thermoactinomyces vulgaris R-47 alpha-amylase II (TVA II) complexed with transglycosylated product (2004), Eur. J. Biochem., 271, 2530-2538.
[Kanwal 2004] Kanwal, B.; Zia, M.A.; Yasin, M.; Rahman, K.; Sheikh, M.A. Purification and characterization of alpha-amylase from apple (Malus pumila) (2004), Int. J. Agric. Biol., 6, 233-236.
[Bak-Jensen 2004] Bak-Jensen, K.S.; Andre, G.; Gottschalk, T.E.; Paes, G.; Tran, V.; Svensson, B. Tyrosine 105 and threonine 212 at outermost substrate binding subsites -6 and +4 control substrate specificity, oligosaccharide cleavage patterns, and multiple binding modes of barley alpha-amylase 1 (2004), J. Biol. Chem., 279, 10093-10102.
[Ezeji 2006] Ezeji, T.C.; Bahl, H. Purification, characterization, and synergistic action of phytate-resistant alpha-amylase and alpha-glucosidase from Geobacillus thermodenitrificans HRO10 (2006), J. Biotechnol., 125, 27-38.
[Demirkan 2005] Demirkan, E.S.; Mikami, B.; Adachi, M.; Higasa, T.; Utsumi, S. alpha-Amylase from B. amyloliquefaciens: purification, characterization, raw starch degradation and expression in E. coli (2005), Process Biochem., 40, 2629-2636.
[Maurus 2008] Maurus, R.; Begum, A.; Williams, L.K.; Fredriksen, J.R.; Zhang, R.; Withers, S.G.; Brayer, G.D. Alternative catalytic anions differentially modulate human alpha-amylase activity and specificity (2008), Biochemistry, 47, 3332-3344.
[Kato 2007] Kato, S.; Shimizu-Ibuka, A.; Mura, K.; Takeuchi, A.; Tokue, C.; Arai, S. Molecular cloning and characterization of an alpha-amylase from Pichia burtonii 15-1 (2007), Biosci. Biotechnol. Biochem., 71, 3007-3013.
[Bozonnet 2007] Bozonnet, S.; Jensen, M.T.; Nielsen, M.M.; Aghajari, N.; Jensen, M.H.; Kramhoft, B.; Willemoes, M.; Tranier, S.; Haser, R.; Svensson, B. The pair of sugar tongs site on the non-catalytic domain C of barley alpha-amylase participates in substrate binding and activity (2007), FEBS J., 274, 5055-5067.
[Gangadharan 2009] Gangadharan, D.; Nampoothiri, K.M.; Sivaramakrishnan, S.; Pandey, A. Biochemical characterization of raw-starch-digesting alpha amylase purified from Bacillus amyloliquefaciens (2009), Appl. Biochem. Biotechnol., 158, 653-662.
[Wang 2008] Wang, S.; Lu, Z.; Lu, M.; Qin, S.; Liu, H.; Deng, X.; Lin, Q.; Chen, J. Identification of archaeon-producing hyperthermophilic alpha-amylase and characterization of the alpha-amylase (2008), Appl. Microbiol. Biotechnol., 80, 605-614.
[Liu 2008b] Liu, Y.H.; Lu, F.P.; Li, Y.; Wang, J.L.; Gao, C. Acid stabilization of Bacillus licheniformis alpha amylase through introduction of mutations (2008), Appl. Microbiol. Biotechnol., 80, 795-803.
[Tee 2009] Tee, B.L.; Kaletunc, G. Immobilization of a thermostable alpha-amylase by covalent binding to an alginate matrix increases high temperature usability (2009), Biotechnol. Prog., 25, 436-445.
[Tarling 2008] Tarling, C.A.; Woods, K.; Zhang, R.; Brastianos, H.C.; Brayer, G.D.; Andersen, R.J.; Withers, S.G. The search for novel human pancreatic alpha-amylase inhibitors: high-throughput screening of terrestrial and marine natural product extracts (2008), ChemBioChem, 9, 433-438.
[Nielsen 2008] Nielsen, M.M.; Seo, E.S.; Bozonnet, S.; Aghajari, N.; Robert, X.; Haser, R.; Svensson, B. Multi-site substrate binding and interplay in barley alpha-amylase 1 (2008), FEBS Lett., 582, 2567-2571.
[Ben Abdelmalek-Khedher 2008] Ben Abdelmalek-Khedher, I.; Urdaci, M.C.; Limam, F.; Schmitter, J.M.; Marzouki, M.N.; Bressollier, P. Purification, characterization, and partial primary sequence of a major-maltotriose-producing alpha-amylase, ScAmy43, from Sclerotinia sclerotiorum (2008), J. Microbiol. Biotechnol., 18, 1555-1563.
[Park 2010] Park, K.M.; Jun, S.Y.; Choi, K.H.; Park, K.H.; Park, C.S.; Cha, J. Characterization of an exo-acting intracellular alpha-amylase from the hyperthermophilic bacterium Thermotoga neapolitana (2010), Appl. Microbiol. Biotechnol., 86, 555-566.
[Liu 2010b] Liu, Y.; Shen, W.; Shi, G.Y.; Wang, Z.X. Role of the calcium-binding residues Asp231, Asp233, and Asp438 in alpha-amylase of Bacillus amyloliquefaciens as revealed by mutational analysis (2010), Curr. Microbiol., 60, 162-166.
[Narita 2009] Narita, Y.; Inouye, K. Kinetic analysis and mechanism on the inhibition of chlorogenic acid and its components against porcine pancreas alpha-amylase isozymes I and II (2009), J. Agric. Food Chem., 57, 9218-9225.
[Lim 2007] Lim, J.K.; Lee, H.S.; Kim, Y.J.; Bae, S.S.; Jeon, J.H.; Kang, S.G.; Lee, J.H. Critical factors to high thermostability of an alpha-amylase from hyperthermophilic archaeon Thermococcus onnurineus NA1 (2007), J. Microbiol. Biotechnol., 17, 1242-1248.
[Moshfegh 2013] Moshfegh, M.; Shahverdi, A.R.; Zarrini, G.; Faramarzi, M.A. Biochemical characterization of an extracellular polyextremophilic alpha-amylase from the halophilic archaeon Halorubrum xinjiangense (2013), Extremophiles, 17, 677-687.
[Vester 2015] Vester, J.; Glaring, M.; Stougaard, P. An exceptionally cold-adapted alpha-amylase from a metagenomic library of a cold and alkaline environment (2015), Appl. Microbiol. Biotechnol., 99, 717-727.
[Yang 2013] Yang, G.; Yang, G.; Aprile, L.; Turturo, V.; Pucciarelli, S.; Pucciarelli, S.; Miceli, C. Characterization and comparative analysis of psychrophilic and mesophilic alpha-amylases from Euplotes species: a contribution to the understanding of enzyme thermal adaptation (2013), Biochem. Biophys. Res. Commun., 438, 715-720.
[Cipolla 2012] Cipolla, A.; Delbrassine, F.; Da Lage, J.L.; Feller, G. Temperature adaptations in psychrophilic, mesophilic and thermophilic chloride-dependent alpha-amylases (2012), Biochimie, 94, 1943-1950.
[Zhou 2018] Zhou, J.; Li, Z.; Zhang, H.; Wu, J.; Ye, X.; Dong, W.; Jiang, M.; Huang, Y.; Cui, Z. Novel maltogenic amylase CoMA from Corallococcus sp. strain EGB catalyzes the conversion of maltooligosaccharides and soluble starch to maltose (2018), Appl. Environ. Microbiol., 84, e00152-18 .
[Jung 2019] Jung, J.H.; An, Y.K.; Son, S.Y.; Jeong, S.Y.; Seo, D.H.; Kim, M.K.; Park, C.S. Characterization of a novel extracellular alpha-amylase from Ruminococcus bromii ATCC 27255 with neopullulanase-like activity (2019), Int. J. Biol. Macromol., 130, 605-614 .
[Xu 2018] Xu, Q.; Cao, Y.; Li, X.; Liu, L.; Qin, S.; Wang, Y.; Cao, Y.; Xu, H.; Qiao, D. Purification and characterization of a novel intracellular alpha-amylase with a wide variety of substrates hydrolysis and transglycosylation activity from Paenibacillus sp. SSG-1 (2018), Protein Expr. Purif., 144, 62-70 .
[Adejuvon 2018] Adejuvon, A.; Tsygankova, V.A.; Alonge, A. Effect of cultivation conditions on activity of alpha-amylase from a tropical strain Aspergillus flavus Link (2018), J. Microbiol. Biotechnol. Food Sci., 7, 571-575 .